MNXR176616: methylsterol monooxygenase

Reaction: 3 NAD(P) (MNXM137) + 4alpha-carboxy-4beta-methyl-5alpha-cholest-7-ene-3beta-ol (MNXM740839) + 4 H2O (WATER) = 3 NAD(P)H (MNXM162231) + 4,4-dimethyl-5alpha-cholest-7-en-3beta-ol (MNXM728180) + 3 O2 (MNXM735438)
Not balanced or not checked.
Compounds:
- NAD(P) (MNXM137; metacycM:NAD-P-OR-NOP), C21H25N7O14P2*, charge -1, SMILES [*]O[C@@H]1[C@H](O)[C@@H](COP(=O)([O-])OP(=O)([O-])OC[C@H]2O[C@@H]([N+]3=CC=CC(C(N)=O)=C3)[C@H](O)[C@@H]2O)O[C@H]1N1C=NC2=C(N)N=CN=C21
- 4alpha-carboxy-4beta-methyl-5alpha-cholest-7-ene-3beta-ol (MNXM740839; chebi:58387), C29H47O3, charge -1, SMILES CC(C)CCC[C@@H](C)[C@H]1CC[C@H]2C3=CC[C@@H]4[C@](C)(CC[C@H](O)[C@@]4(C)C(=O)[O-])[C@H]3CC[C@]12C
- H2O (WATER; mnx:WATER), H2O, charge 0, SMILES [H]O[H]
- NAD(P)H (MNXM162231; metacycM:NADH-P-OR-NOP), C21H26N7O14P2*, charge -2, SMILES [*]O[C@@H]1[C@H](O)[C@@H](COP(=O)([O-])OP(=O)([O-])OC[C@H]2O[C@@H](N3C=CCC(C(N)=O)=C3)[C@H](O)[C@@H]2O)O[C@H]1N1C=NC2=C1N=CN=C2N
- 4,4-dimethyl-5alpha-cholest-7-en-3beta-ol (MNXM728180; chebi:16455), C29H50O, charge 0, SMILES CC(C)CCC[C@@H](C)[C@H]1CC[C@H]2C3=CC[C@H]4C(C)(C)[C@@H](O)CC[C@]4(C)[C@H]3CC[C@]12C
- O2 (MNXM735438; chebi:15379), O2, charge 0, SMILES O=O
EC numbers: 1.14.13.72 (Transferred entry: 1.14.18.9)

The same reaction in each source database:
- ModelSEED rxn23451 (methylsterol monooxygenase; RXN-13188.c): 3 O2 + 2 H+ + 4,4-Dimethyl-5alpha-cholest-7-en-3beta-ol + 3 NADH-P-OR-NOP = 4 H2O + 3beta-Hydroxy-4beta-methyl-5alpha-cholest-7-ene-4alpha-carboxylate + 3 NAD-P-OR-NOP
